# hyperpolarization activated cyclic nucleotide-gated potassium channel 4
KEGG ortholog K04957
Symbol: HCN4

## Pathways
* cAMP signaling pathway (map04024)
* Taste transduction (map04742)

## Diseases
* Brugada syndrome (H00728)
* Sick sinus syndrome (H00729)
* Idiopathic generalized epilepsies (H00808)

## Functional classification
* KEGG Orthology (KO) > Brite Hierarchies > Protein families: signaling and cellular processes > Ion channels
* Ion channels > Voltage-gated cation channels > Cyclic nucleotide-gated channel (HCN)

## Genes in model organisms
* Homo sapiens (human): HCN4
* Mus musculus (house mouse): Hcn4
* Rattus norvegicus (rat): Hcn4
* Danio rerio (zebrafish): hcn4l, hcn4

## Cross-references
* GO: 0005249
* TC: 1.A.1.5.10 1.A.1.5.11

## References
* Ueda K et al. Role of HCN4 channel in preventing ventricular arrhythmia. J Hum Genet 54:115-21 (2009) doi:10.1038/jhg.2008.16
